Organism: Homo sapiens
Source: HGNC, mainclass

Members (2):
- OMA1, ZMPSTE24

Category: M48 metallopeptidase family